P2RX7: innate immunity interactions
Curated in InnateDB. Organism: Homo sapiens.

CAMP physically interacts with P2RX7 (physical interaction; CAMP as stimulator; CAMP dna). competition binding, monocyte, connective tissue, PMID 15067080
Complex of 5 interactors (physical association). anti bait coimmunoprecipitation, astrocyte of the cerebral cortex, PMID 23625868